IGFBP7: pathway-derived functional interactions
Reactome functional interaction network. Organism: Homo sapiens.

IGFBP7 acts on and is acted on by [activation, catalysis, same complex, shared input] FAM20C.
IGFBP7 is acted on by [activation] FAM20A.